RHEA:46264: acyl-lipid (8-3)-desaturase

Enzyme classification: EC 1.14.19.30, acyl-lipid (8-3)-desaturase
Equation: an (8Z,11Z,14Z,17Z)-eicosatetraenoyl-containing glycerolipid + 2 Fe(II)-[cytochrome b5] + O2 + 2 H(+) = a (5Z,8Z,11Z,14Z,17Z)-eicosapentaenoyl-containing glycerolipid + 2 Fe(III)-[cytochrome b5] + 2 H2O
Left side:
- an (8Z,11Z,14Z,17Z)-eicosatetraenoyl-containing glycerolipid [ω-3-arachidonoyl-containing glycerolipid]: CHEBI:90082; formula C20H31OR, charge 0; SMILES *C(=O)CCCCCC/C=C\C/C=C\C/C=C\C/C=C\CC
- O2 [dioxygen]: CHEBI:15379; formula O2, charge 0; SMILES O=O
- 2 x Fe(II)-[cytochrome b5]: GENERIC:10438; reactive part Fe(2+) (CHEBI:29033)
- 2 x H(+) [hydron]: CHEBI:15378; formula H, charge 1; SMILES [H+]
Right side:
- a (5Z,8Z,11Z,14Z,17Z)-eicosapentaenoyl-containing glycerolipid [(5Z,8Z,11Z,14Z,17Z)-icosapentaenoyl-containing glycerolipid]: CHEBI:90083; formula C20H29OR, charge 0; SMILES *C(=O)CCC/C=C\C/C=C\C/C=C\C/C=C\C/C=C\CC
- 2 x Fe(III)-[cytochrome b5]: GENERIC:10439; reactive part Fe(3+) (CHEBI:29034)
- 2 x H2O [water]: CHEBI:15377; formula H2O, charge 0; SMILES O
Reaction SMILES (left to right): *C(=O)CCCCCC/C=C\C/C=C\C/C=C\C/C=C\CC.[Fe+2].[Fe+2].O=O.[H+].[H+]>>*C(=O)CCC/C=C\C/C=C\C/C=C\C/C=C\C/C=C\CC.[Fe+3].[Fe+3].[H]O[H].[H]O[H]
Status: approved, chemically balanced.
Gene Ontology function: GO:0102866 acyl-lipid (8-3)-desaturase activity
Cross-references: MetaCyc RXN-8350

Enzymes curated in Swiss-Prot (5 proteins, 5 organisms):
- Mortierella alpina (Oleaginous fungus) (Mortierella renispora): DES1, Acyl-lipid (8-3)-desaturase (O74212; experimental; PMID:9668087)
- Dictyostelium discoideum (Social amoeba): fadB, Acyl-lipid (8-3)-desaturase B (O96099; curator inference)
- Physcomitrium patens (Spreading-leaved earth moss) (Physcomitrella patens): DES5, Acyl-lipid (8-3)-desaturase (A9SIZ6; curator inference; PMID:16728405)
- Rebecca salina (Marine microalga) (Pavlova salina): D5Des, Acyl-lipid (8-3)-desaturase (A4KDP0; curator inference; PMID:17291553)
- Thraustochytrium sp: Fad5, Acyl-lipid (8-3)-desaturase (Q8S3C1; curator inference; PMID:11397798)

Literature: PMID:17291553, PMID:11397798, PMID:9668087, PMID:16728405
